Relations of Homo sapiens PAK2 in Comparative Toxicogenomics Database, through Pathway Commons
Pathway Commons computed the links between genes from records about chemicals. Many just mean that two genes share a chemical or a treatment in the cited papers.

PAK2 has its expression controlled by FGF2 [PMID 37664457]; PPARA [PMID 19710929].
PAK2 has its state changed by ABCC1 [PMID 12018890, 23052202, 26598702]; AQP9 [PMID 15336539, 16968895, 19100828, 23563754, 25953102, 26598702]; CSF3 [PMID 22940758, 26598702]; SLC2A1 [PMID 17064664, 26598702].
PAK2 is affected by (-)-citrinin [PMID 18767140]; 17beta-hydroxy-17-methylestra-4,9,11-trien-3-one [PMID 17152098]; 2-amino-14,16-dimethyloctadecan-3-ol [PMID 32044396]; 4-(ethoxymethylene)-2-phenyloxazol-5-one [PMID 23999411]; Arsenic [PMID 25304211]; Arsenic Trioxide [PMID 26598702]; CGP 52608 [PMID 28238834]; Copper [PMID 30911355]; Delta(9)-tetrahydrocannabinol [PMID 29691375]; FR900359 [PMID 37730182]; Salinomycin [PMID 19682730]; Vitamin E [PMID 19244175]; aflatoxin B1 [PMID 27153756]; all-trans-retinoic acid [PMID 15498508, 20530235]; benzo[a]pyrene [PMID 27901495]; benzo[a]pyrene diol epoxide I [PMID 19150397, 20018196]; bisphenol A [PMID 31601247, 37567409]; butanal [PMID 26079696]; caffeine [PMID 19325779, 35688186]; carbamazepine [PMID 24752500]; chelator [PMID 30911355]; copper(II) sulfate [PMID 19549813]; coumarin [PMID 35688186]; curcumin [PMID 15095415]; cyclosporin A [PMID 20106945, 25562108].
PAK2 is affected by diclofenac [PMID 24752500]; doxorubicin [PMID 29803840]; gold molecular entity [PMID 34973136]; hexadecanoic acid [PMID 28073184]; ivermectin [PMID 32959892]; methotrexate [PMID 21678067]; methyl methanesulfonate [PMID 23649840]; methylmercury chloride [PMID 28001369]; nickel atom [PMID 24768652]; oxaliplatin [PMID 17762391]; paracetamol [PMID 29067470, 33387578]; pirinixic acid [PMID 19710929]; ribonucleotide; tamibarotene [PMID 15498508]; valproic acid [PMID 23179753, 25979313, 27188386, 29154799].
PAK2 is in a complex with RORA.